Target: ACOT9
Organism: Homo sapiens
Identifier: Q9Y305
Protein name: Acyl-coenzyme A thioesterase 9, mitochondrial

Regulation collected from pathway and interaction resources:
AR (Androgen receptor) regulates transcription of ACOT9 [HTRIdb; PMID 20610535]

Intercellular roles and location: intracellular